5-methoxycarbonylmethyl-2-thiouridine-tRNA biosynthesis in Drosophila mojavensis (Fruit fly)

Class: tRNA modification

Member: Cytoplasmic tRNA 2-thiolation protein 1, gene GI19452, UniProt B4KLL0, EC 2.7.7.-
  Location: Cytoplasm
  Function: Plays a central role in 2-thiolation of mcm(5)S(2)U at tRNA wobble positions of tRNA(Lys), tRNA(Glu) and tRNA(Gln). Directly binds tRNAs and probably acts by catalyzing adenylation of tRNAs, an intermediate required for 2-thiolation. It is unclear whether it acts as a sulfurtransferase that transfers sulfur from thiocarboxylated URM1 onto the uridine of tRNAs at wobble position.
  Evidence for the pathway: by sequence model
Member: Cytoplasmic tRNA 2-thiolation protein 2, gene GI19780, UniProt B4KIW3
  Location: Cytoplasm
  Function: Plays a central role in 2-thiolation of mcm(5)S(2)U at tRNA wobble positions of tRNA(Lys), tRNA(Glu) and tRNA(Gln). May act by forming a heterodimer with NCS6/CTU1 that ligates sulfur from thiocarboxylated URM1 onto the uridine of tRNAs at wobble position.
  Evidence for the pathway: by sequence model
Member: Adenylyltransferase and sulfurtransferase MOCS3, gene Uba4, UniProt B4KI53, EC 2.7.7.80, 2.8.1.11
  [molybdopterin-synthase sulfur-carrier protein]-C-terminal Gly-Gly + ATP + H(+) = [molybdopterin-synthase sulfur-carrier protein]-C-terminal Gly-Gly-AMP + diphosphate [RHEA:43616]
  [molybdopterin-synthase sulfur-carrier protein]-C-terminal Gly-Gly-AMP + S-sulfanyl-L-cysteinyl-[cysteine desulfurase] + AH2 = [molybdopterin-synthase sulfur-carrier protein]-C-terminal-Gly-aminoethanethioate + L-cysteinyl-[cysteine desulfurase] + A + AMP + 2 H(+) [RHEA:48612]
  Cofactors: Zn(2+)
  Location: Cytoplasm, cytosol
  Evidence for the pathway: by sequence model
Member: Ubiquitin-related modifier 1 homolog, gene Urm1, UniProt B4KYT0
  Location: Cytoplasm
  Function: Acts as a sulfur carrier required for 2-thiolation of mcm(5)S(2)U at tRNA wobble positions of cytosolic tRNA(Lys), tRNA(Glu) and tRNA(Gln). Serves as sulfur donor in tRNA 2-thiolation reaction by being thiocarboxylated (-COSH) at its C-terminus by MOCS3. The sulfur is then transferred to tRNA to form 2-thiolation of mcm(5)S(2)U. Also acts as a ubiquitin-like protein (UBL) that is covalently conjugated via an isopeptide bond to lysine residues of target proteins such as Prx2/Jafrac1, Ciao1, Eip71CD and GILT1. The thiocarboxylated form serves as substrate for conjugation and oxidative stress specifically induces the formation of UBL-protein conjugates.
  Evidence for the pathway: by sequence model
